Organism: Homo sapiens
Type: enzyme
General function: Involved in protein kinase activity
Domains: Pkinase (PF00069)

## Associated metabolites
Calcium; Adenosine triphosphate; ADP

## Gene Ontology
Function: protein kinase activity; protein serine/threonine kinase activity; transferase activity; binding; catalytic activity; transferase activity, transferring phosphorus-containing groups; kinase activity; purine nucleoside binding; atp binding; adenyl ribonucleotide binding; adenyl nucleotide binding; nucleoside binding
Process: phosphorylation; metabolic process; protein amino acid phosphorylation; phosphorus metabolic process; cellular metabolic process; phosphate metabolic process

## References
PMID 11181995

Protein: Calcium/calmodulin-dependent protein kinase I, isoform CRA_a (gene CAMK1, UniProt B0YIY3, HMDBP10470, locus 3p25.3); also called SubName: Calcium/calmodulin-dependent protein kinase type 1, SubName: cDNA, FLJ95825, Homo sapiens calcium/calmodulin-dependent protein kinase I (CAMK1),mRNA